Rfng (MGI:MGI:894275)
GO-CAM causal activity model. Organism: Mus musculus.

Annotated activities:
- Rfng acts causally upstream of or within positive regulation of Notch signaling pathway [direct assay: PMID 15574878]
- Rfng acts causally upstream of or within positive regulation of protein binding [direct assay: PMID 15574878]